Shikimate kinase (gene AROK, UniProt A6LFQ8, HMDBP12949); also called SK

Organism: Parabacteroides distasonis ATCC 8503
EC: 2.7.1.71
Specific function: Catalyzes the specific phosphorylation of the 3-hydroxyl group of shikimic acid using ATP as a cosubstrate.
Domains: SKI (PF01202)

Associated metabolites
D-Erythrose

Pathways
Biosynthesis of amino acids (map01230); Biosynthesis of secondary metabolites (map01110); chorismate biosynthesis; Phenylalanine, tyrosine and tryptophan biosynthesis (map00400)

Gene Ontology
Biological process: cellular amino acid biosynthetic process; aromatic amino acid family biosynthetic process; chorismate biosynthetic process
Cellular component: cytoplasm
Molecular function: magnesium ion binding; ATP binding; shikimate kinase activity

References
PMID 17579514